Pathway: isopentenyl diphosphate biosynthesis via DXP pathway
Organism: Helicobacter pylori (strain J99 / ATCC 700824) (Campylobacter pylori J99)

Class: Isoprenoid biosynthesis

Sub-pathway: isopentenyl diphosphate from 1-deoxy-D-xylulose 5-phosphate
Step 1 of 6: 1-deoxy-D-xylulose 5-phosphate reductoisomerase, gene dxr (jhp_0202), UniProt Q9ZML6, EC 1.1.1.267
  1-deoxy-D-xylulose 5-phosphate + NADPH + H(+) => 2-C-methyl-D-erythritol 4-phosphate + NADP(+) [RHEA:13717]
  Cofactors: Mg(2+), Mn(2+)
  Function: Catalyzes the NADPH-dependent rearrangement and reduction of 1-deoxy-D-xylulose-5-phosphate (DXP) to 2-C-methyl-D-erythritol 4-phosphate (MEP).
  Evidence for the pathway: by sequence model
Step 2 of 6: Bifunctional enzyme IspD/IspF, gene ispDF (jhp_0404), UniProt Q9ZM19, EC 2.7.7.60, 4.6.1.12
  2-C-methyl-D-erythritol 4-phosphate + CTP + H(+) = 4-CDP-2-C-methyl-D-erythritol + diphosphate [RHEA:13429]
  4-CDP-2-C-methyl-D-erythritol 2-phosphate = 2-C-methyl-D-erythritol 2,4-cyclic diphosphate + CMP [RHEA:23864]
  Cofactors: a divalent metal cation
  Evidence for the pathway: by sequence model
Step 3 of 6: 4-diphosphocytidyl-2-C-methyl-D-erythritol kinase, gene ispE (jhp_1336), UniProt Q9ZJH3, EC 2.7.1.148
  4-CDP-2-C-methyl-D-erythritol + ATP = 4-CDP-2-C-methyl-D-erythritol 2-phosphate + ADP + H(+) [RHEA:18437]
  Function: Catalyzes the phosphorylation of the position 2 hydroxy group of 4-diphosphocytidyl-2C-methyl-D-erythritol.
  Evidence for the pathway: by sequence model
Step 4 of 6: Bifunctional enzyme IspD/IspF, gene ispDF (jhp_0404), UniProt Q9ZM19, EC 2.7.7.60, 4.6.1.12
  2-C-methyl-D-erythritol 4-phosphate + CTP + H(+) = 4-CDP-2-C-methyl-D-erythritol + diphosphate [RHEA:13429]
  4-CDP-2-C-methyl-D-erythritol 2-phosphate = 2-C-methyl-D-erythritol 2,4-cyclic diphosphate + CMP [RHEA:23864]
  Cofactors: a divalent metal cation
  Evidence for the pathway: by sequence model
Step 5 of 6: 4-hydroxy-3-methylbut-2-en-1-yl diphosphate synthase (flavodoxin), gene ispG (jhp_0569), UniProt Q9ZLL0, EC 1.17.7.3
  (2E)-4-hydroxy-3-methylbut-2-enyl diphosphate + oxidized [flavodoxin] + H2O + 2 H(+) = 2-C-methyl-D-erythritol 2,4-cyclic diphosphate + reduced [flavodoxin] [RHEA:43604]
  Cofactors: [4Fe-4S] cluster
  Evidence for the pathway: by sequence model
Step 6 of 6: 4-hydroxy-3-methylbut-2-enyl diphosphate reductase, gene ispH (jhp_0981), UniProt P65186, EC 1.17.7.4
  isopentenyl diphosphate + 2 oxidized [2Fe-2S]-[ferredoxin] + H2O = (2E)-4-hydroxy-3-methylbut-2-enyl diphosphate + 2 reduced [2Fe-2S]-[ferredoxin] + 2 H(+) [RHEA:24488]
  dimethylallyl diphosphate + 2 oxidized [2Fe-2S]-[ferredoxin] + H2O = (2E)-4-hydroxy-3-methylbut-2-enyl diphosphate + 2 reduced [2Fe-2S]-[ferredoxin] + 2 H(+) [RHEA:24825]
  Cofactors: [4Fe-4S] cluster
  Evidence for the pathway: by sequence model
